Exchange and demand reactions in Mesomycoplasma hyopneumoniae
Subsystem of Kamminga2017 - Metabolic model of Mycoplasma hyopneumoniae growth (BioModels MODEL1704250001), a genome-scale metabolic model of Mesomycoplasma hyopneumoniae. It holds 52 reactions.

Boundary reactions, extracellular, both ways: H+; D-ribose; (S)-lactate; D-fructose; L-ascorbate; D-mannose; chromate; glycerol; L-serine; sn-glycerol-3-phosphate; D-mannitol; D-glucose; LALPHAALANINE; L-Arginine; L-Asparagine; LASPARTATE; L-Cysteine; L-Glutamate; L-Glutamine; Glycine; L-Histidine; L-Isoleucine; L-Leucine; L-Lysine; L-Methionine; L-Phenylalanine; L-Proline; L-Threonine; L-Tryptophan; L-Tyrosine; L-Valine; Guanine; Uracil; Adenine; Thymine; Cytidine; Deoxycytidine; Phosphate; Acetate; Pyruvate; CARBONDIOXIDE; H2O; OXYGENMOLECULE; AMMONIA; Riboflavin; HYDROGENPEROXIDE; LongChainFattyAcids; PANTETHEINEP; PHOSPHATIDYL; MYOINOSITOL; Niacin.

Boundary reactions, cytoplasm, both ways: BIOMASS_g.